glutaminyl-tRNAgln biosynthesis via transamidation (MetaCyc pathway; reactions matched in BKMS-react)

- tryptophanyl aminopeptidase (EC 3.4.11.17); asparaginase (EC 3.5.1.1) [Homo sapiens ASRGL1, ASPG; Mus musculus Asrgl1, Aspg; Saccharomyces cerevisiae S288C ASP3-1, ASP3-2, ASP3-3, ASP3-4, ASP1; Escherichia coli K-12 ansA, ansB; Bacillus subtilis subsp. subtilis str. 168 ansA, ansZ]; glutaminase (EC 3.5.1.2) [Homo sapiens ASNS, QRSL1, GLS, GLS2, CAD; Mus musculus Asns, Qrsl1, Gls, Gls2, Cad; Saccharomyces cerevisiae S288C HER2, HIS7, URA2, SNO1, SNO2, SNO3; Escherichia coli K-12 glsA1, glsA2, hisH; Arabidopsis thaliana GATA, HISN4, PDX2; Bacillus subtilis subsp. subtilis str. 168 gatA, glsA1, glsA2, hisH, pdxT, purQ]; glutamin-(asparagin-)ase (EC 3.5.1.38); peptidyl-glutaminase (EC 3.5.1.43); protein-glutamine glutaminase (EC 3.5.1.44) [Homo sapiens TGM2; Mus musculus Tgm2; Escherichia coli K-12 cheB; Bacillus subtilis subsp. subtilis str. 168 cheB, cheD]; imidazole glycerol phosphate synthase (EC 4.3.1.B2); imidazole glycerol-phosphate synthase (EC 4.3.2.10) [Saccharomyces cerevisiae S288C HIS7; Escherichia coli K-12 hisH, hisF; Arabidopsis thaliana HISN4; Bacillus subtilis subsp. subtilis str. 168 hisH, hisF]; pyridoxal 5'-phosphate synthase (glutamine hydrolysing) (EC 4.3.3.6) [Saccharomyces cerevisiae S288C SNO1, SNO2, SNO3, SNZ1, SNZ2, SNZ3; Arabidopsis thaliana PDX11, PDX13, PDX2; Bacillus subtilis subsp. subtilis str. 168 pdxS, pdxT]; CTP synthase (glutamine hydrolysing) (EC 6.3.4.2) [Homo sapiens CTPS1, CTPS2; Mus musculus Ctps1, Ctps2; Saccharomyces cerevisiae S288C URA7, URA8; Escherichia coli K-12 pyrG; Bacillus subtilis subsp. subtilis str. 168 pyrG]; lipid II isoglutaminyl synthase (glutamine-hydrolysing) (EC 6.3.5.13); GMP synthase (glutamine-hydrolysing) (EC 6.3.5.2) [Homo sapiens GMPS; Mus musculus Gmps; Saccharomyces cerevisiae S288C GUA1; Escherichia coli K-12 guaA; Bacillus subtilis subsp. subtilis str. 168 guaA]; asparagine synthase (glutamine-hydrolysing) (EC 6.3.5.4) [Homo sapiens ASNS; Mus musculus Asns; Saccharomyces cerevisiae S288C ASN1, ASN2; Escherichia coli K-12 asnB; Arabidopsis thaliana ASN1, ASN2, ASN3; Bacillus subtilis subsp. subtilis str. 168 asnB, asnH, asnO]; carbamoyl-phosphate synthase (glutamine-hydrolysing) (EC 6.3.5.5) [Homo sapiens CAD; Mus musculus Cad; Saccharomyces cerevisiae S288C CPA1, CPA2, URA2; Escherichia coli K-12 carA, carB; Arabidopsis thaliana CARA, CARB; Bacillus subtilis subsp. subtilis str. 168 pyrAA, pyrAB, carA, carB]; asparaginyl-tRNA synthase (glutamine-hydrolysing) (EC 6.3.5.6) [Bacillus subtilis subsp. subtilis str. 168 gatB]; glutaminyl-tRNA synthase (glutamine-hydrolysing) (EC 6.3.5.7) [Homo sapiens GATB; Mus musculus Gatb; Saccharomyces cerevisiae S288C PET112; Arabidopsis thaliana GATB; Bacillus subtilis subsp. subtilis str. 168 gatB]; gamma-glutamyltransferase (EC 2.3.2.2) [Homo sapiens GGT1, GGT3P, GGT5, GGT6, GGT7; Mus musculus Ggt1, Ggt5, Ggt6, Ggt7; Saccharomyces cerevisiae S288C ECM38; Escherichia coli K-12 ggt; Arabidopsis thaliana GGT1, GGT2, GGT3; Bacillus subtilis subsp. subtilis str. 168 ggt, ywrD];  (EC 2.4.2); amidophosphoribosyltransferase (EC 2.4.2.14) [Homo sapiens PPAT; Mus musculus Ppat; Saccharomyces cerevisiae S288C ADE4; Escherichia coli K-12 purF; Arabidopsis thaliana ASE1, ASE2, ASE3; Bacillus subtilis subsp. subtilis str. 168 purF]; 4-amino-4-deoxychorismate synthase (2-amino-4-deoxychorismate-forming) (EC 2.6.1.123); aminodeoxychorismate synthase (EC 2.6.1.85) [Saccharomyces cerevisiae S288C ABZ1; Escherichia coli K-12 pabA, pabB; Arabidopsis thaliana ADCS; Bacillus subtilis subsp. subtilis str. 168 pabA, pabB]; glutamate synthase (NADPH) (EC 1.4.1.13) [Escherichia coli K-12 gltB, gltD; Bacillus subtilis subsp. subtilis str. 168 gltA, gltB]; glutamate synthase (NADH) (EC 1.4.1.14) [Saccharomyces cerevisiae S288C GLT1; Arabidopsis thaliana GLT1]; glutamate synthase (ferredoxin) (EC 1.4.7.1) [Arabidopsis thaliana GLU1, GLU2]; no enzyme assigned: L-glutamine + H2O = L-glutamate + NH3
   note: ec 2.6.1.85 (see R01716, R00256+R05552)   ec 6.3.4.2 (see R00573, R00256+R00571)   ec 6.3.5.4 (see R00578, R00256+R00483)   ec 6.3.5.5 (see R00575, R00256+R10948+R10949+R01395)   ec 2.6.1.123 (see R12939, R00256+R12937+R12938); Glutaminase hydrolyzes |FRAME: GLN|, releasing |FRAME: AMMONIA|. When the glutaminase is a free-standing enzyme, the released ammonia quickly binds a proton to become |FRAME:AMMONIUM|, which is more stable at neutral pH.  However, many enzymes are multifunctional, containing both a glutaminase domain and an additional domain that utilizes ammonia. The two active sites in such enzymes are connected by channel through which the ammonia molecules are transferred directly to the next active site. These channels are specific for |FRAME: AMMONIA| and do not transfer |FRAME: AMMONIUM| ions |CITS: [Mullins99][15849257][17559838][18220365][19921932]|.  This is different from stand-alone glutaminases, which can produce ammonium, the more stable form under neutral pH.; natural substrates
   ids: KEGG R00256; MetaCyc GLUTAMIN-RXN,RXN-22710; SABIO-RK 762; BRENDA BR22683
- glutamate-tRNAGln ligase (EC 6.1.1.24) [Homo sapiens EARS2; Mus musculus Ears2]: ATP + L-Glutamate + tRNA(Gln) <=> AMP + Diphosphate + L-Glutamyl-tRNA(Gln)
   note: natural substrates, nucleotide
   ids: KEGG R03651; MetaCyc RXN-9386
- no enzyme assigned: ATP + L-glutamyl-[tRNAGln] = 5-phosphooxy-L-glutamyl-[tRNAGln] + ADP
   note: natural substrates, nucleotide
   ids: MetaCyc RXN-20082
- no enzyme assigned: 5-phosphooxy-L-glutamyl-[tRNAGln] + ammonia = L-glutaminyl-[tRNAGln] + phosphate
   note: natural substrates, nucleotide
   ids: MetaCyc RXN-20083
Gene names in square brackets are Swiss-Prot proteins with that EC number.